RHEA:52276: vanillate/3-O-methylgallate O-demethylase

Enzyme classification: EC 2.1.1.341, vanillate/3-O-methylgallate O-demethylase
Equation: vanillate + (6S)-5,6,7,8-tetrahydrofolate = (6S)-5-methyl-5,6,7,8-tetrahydrofolate + 3,4-dihydroxybenzoate
Left side:
- vanillate: CHEBI:16632; formula C8H7O4, charge -1; SMILES COc1cc(C(=O)[O-])ccc1O
- (6S)-5,6,7,8-tetrahydrofolate [(6S)-5,6,7,8-tetrahydrofolate(2−)]: CHEBI:57453; formula C19H21N7O6, charge -2; SMILES Nc1nc2c(c(=O)[nH]1)N[C@@H](CNc1ccc(C(=O)N[C@@H](CCC(=O)[O-])C(=O)[O-])cc1)CN2
Right side:
- (6S)-5-methyl-5,6,7,8-tetrahydrofolate [(6S)-5-methyltetrahydrofolate(2−)]: CHEBI:18608; formula C20H23N7O6, charge -2; SMILES CN1c2c(nc(N)[nH]c2=O)NC[C@@H]1CNc1ccc(C(=O)N[C@@H](CCC(=O)[O-])C(=O)[O-])cc1
- 3,4-dihydroxybenzoate: CHEBI:36241; formula C7H5O4, charge -1; SMILES O=C([O-])c1ccc(O)c(O)c1
Reaction SMILES (left to right): COC1=CC(C(=O)[O-])=CC=C1O.NC1=NC2=C(N[C@@H](CNC3=CC=C(C(=O)N[C@@H](CCC(=O)[O-])C(=O)[O-])C=C3)CN2)C(=O)N1>>CN1C2=C(N=C(N)NC2=O)NC[C@@H]1CNC1=CC=C(C(=O)N[C@@H](CCC(=O)[O-])C(=O)[O-])C=C1.O=C([O-])C1=CC(O)=C(O)C=C1
Status: approved, chemically balanced.
Cross-references: MetaCyc RXN-2; KEGG R10136

Enzymes curated in Swiss-Prot (1 proteins, 1 organisms):
- Sphingobium sp. (strain NBRC 103272 / SYK-6): ligM, Vanillate/3-O-methylgallate O-demethylase (G2IQS7; physiological direction left-to-right; experimental; PMID:15743951, PMID:28373573, PMID:28429420)

Literature: PMID:15743951, PMID:28429420, PMID:28373573
